Organism: Homo sapiens

Complexes listed under this subunit:
Glutamate-cysteine ligase: [this subunit], GCLM [CORUM, ComplexPortal, KEGG-MEDICUS, hu.MAP, hu.MAP2, hu.MAP3; PMID 14755292, 9675072, 21657237, 9841880]

Subunit: GCLC